MiR-668-5p targets ZNRF3, an E3 ubiquitin ligase to enhance osteoblast function and alleviate senescence in doxorubicin-induced age-related bone loss
MiR-668-5p targets ZNRF3, an E3 ubiquitin ligase to enhance osteoblast function and alleviate senescence in doxorubicin-induced age-related bone loss. Devendra Pratap Singh, et al. Front Endocrinol (Lausanne). 2025;16(NA). PMC12597718, F10

Graphical abstract—MiR-668-5p targets ZNRF3, upregulates Wnt/β catenin signaling pathway in osteoblasts, and mitigates Doxorubicin-induced aging bone loss

Candidate Homo sapiens genes, from OCR of the figure and alias matching: WNT3A, LRP6, LRP5, FZD4, CTNNB1, ZNRF3
Candidate Mus musculus genes, from OCR of the figure and alias matching: Wnt3a, Lrp6, Lrp5, Fzd4, Ctnnb1, Znrf3
